EDA (ectodysplasin A)
Signalling relations curated in SPIKE. Organism: Homo sapiens.

- Interacts with: EDAR (Y2H) [PMID 11035039, 17145710]